2-Hydroxychromene-2-carboxylate (cpd03711) in ModelSEED biochemistry

formula C10H7O4, charge -1, mass 191.0; SMILES O=C([O-])C1(O)C=Cc2ccccc2O1; InChIKey LGYIZQLNYONEFJ-UHFFFAOYSA-M

Synonyms: 2-Hydroxy-2H-chromene-2-carboxylate; 2-hydroxy-2H-chromene-2-carboxylate; HCCA

KEGG C06204; MetaCyc CPDN-384; ChEBI 59350

Formed in:
- O2 + 1,2-Naphthalenediol => H+ + 2-Hydroxychromene-2-carboxylate (rxn02878, EC 1.13.11.-, 1.13.11.56)
- trans-O-Hydroxybenzylidenepyruvate => 2-Hydroxychromene-2-carboxylate (rxn03485, EC 5.3.99.-, 5.99.1.4)